KU-32 compound
Homo sapiens, Comparative Toxicogenomics Database, MeSH C581040

KU-32 compound results in increased expression of mRNA:
- HSPA1A (PMID 23240583)

Effects on cell and tissue processes:
- KU-32 compound inhibits the reaction [[APP protein modified form co-treated with Tretinoin] results in increased cell death], in Cell Line, Tumor (PMID 19138859)
- KU-32 compound inhibits the reaction [APP protein modified form results in increased cell death], in Cell Line, Tumor (PMID 19138859)
